# N-acetyltransferase 8 (gene NAT8, UniProt Q9UHE5, HMDBP12652); also called Acetyltransferase 2, Camello-like protein 1, Cysteinyl-conjugate N-acetyltransferase, ATase2, CCNAT

Organism: Homo sapiens
EC: 2.3.1.-, 2.3.1.80
Specific function: Acetylates the free alpha-amino group of cysteine S-conjugates to form mercapturic acids (PubMed:20392701). This is the final step in a major route for detoxification of a wide variety of reactive electrophiles which starts with their incorporation into glutathione S-conjugates. The glutathione S-conjugates are then further processed into cysteine S-conjugates and finally mercapturic acids which are water soluble and can be readily excreted in urine or bile. Alternatively, may have a lysine N-acetyltransferase activity catalyzing peptidyl-lysine N6-acetylation of various proteins. Thereby, may regulate apoptosis through the acetylation and the regulation of the expression of PROM1 (PubMed:24556617). May also regulate amyloid beta-peptide secretion through acetylation of BACE1 and the regulation of its expression in neurons (PubMed:19011241).
Domains: Acetyltransf_1 (PF00583)

## Associated metabolites
beta-Peptide

## Pathways
Glutathione metabolism (map00480)

## Gene Ontology
Biological process: negative regulation of apoptotic process; glutathione metabolic process; amyloid fibril formation; amyloid-beta metabolic process; peptidyl-lysine N6-acetylation; positive regulation of gene expression; response to drug
Cellular component: endoplasmic reticulum-Golgi intermediate compartment membrane; endoplasmic reticulum; integral to membrane; endoplasmic reticulum-Golgi intermediate compartment; endoplasmic reticulum membrane
Molecular function: cysteine-S-conjugate N-acetyltransferase activity; N-acetyltransferase activity; lysine N-acetyltransferase activity

## References
PMID 15489334, PMID 9852678, PMID 11397015, PMID 19011241, PMID 20392701, PMID 22267734